A lipid-related gene of Rattus norvegicus (LIPID MAPS Proteome Database).

EC Number: 1.14.-.-;
Summary: human homolog is a monooxygenase that catalyzes the inactivation of all-trans-retinoic acid to hydroxylated forms [RGD, Feb 2006]
Cofactor: Name=heme; Xref=ChEBI:CHEBI:30413; Evidence= ;
Function: Involved in the metabolism of retinoic acid (RA), rendering this classical morphogen inactive through oxidation. Involved in the specific inactivation of all-trans-retinoic acid (all-trans-RA), with a preference for the following substrates: all-trans-RA > 9-cis-RA > 13-cis-RA. Generates several hydroxylated forms of RA, including 4-OH-RA, 4-oxo-RA, and 18-OH- RA. Esential for postnatal survival. Plays a central role in germ cell development: acts by degrading RA in the developing testis, preventing STRA8 expression, thereby leading to delay of meiosis. Required for the maintenance of the undifferentiated state of male germ cells during embryonic development in Sertoli cells, inducing arrest in G0 phase of the cell cycle and preventing meiotic entry. Plays a role in skeletal development, both at the level of patterning and in the ossification of bone and the establishment of some synovial joints (By similarity)
Similarity: Belongs to the cytochrome P450 family
Subcellular Location: Endoplasmic reticulum membrane {ECO:0000250}; Peripheral membrane protein . Microsome membrane ; Peripheral membrane protein .
KEGG pathways: Metabolic pathways; Retinol metabolism
Reactome pathways: Biological oxidations; Cytochrome P450 - arranged by substrate type; Metabolism; Phase 1 - Functionalization of compounds; Vitamins
GO function: heme binding (IEA); iron ion binding (IEA); retinoic acid 4-hydroxylase activity (IMP); retinoic acid binding (IEA)
GO process: bone morphogenesis (IEA); cell fate determination (IEA); cellular response to retinoic acid (IEA); cornification (IEA); embryonic limb morphogenesis (IEA); establishment of skin barrier (IEA); male meiosis (IEA); negative regulation of retinoic acid receptor signaling pathway (IEA); positive regulation of gene expression (IEA); positive regulation of tongue muscle cell differentiation (IEA); proximal/distal pattern formation (IEA); retinoic acid catabolic process (IMP); retinoic acid metabolic process (IEP); retinoic acid receptor signaling pathway (IEA); spermatogenesis (IEA); tongue morphogenesis (IEA)
GO component: endoplasmic reticulum (IEA); membrane (IEA)
Domains: Cytochrome P450; Cytochrome P450, E-class, group IV; Cytochrome P450, conserved site

The entry described above is Cyp26b1, cytochrome P450, family 26, subfamily b, polypeptide 1 (Rattus norvegicus).